Regulon: CGSSp9BS68_08162 regulon
Organism: Streptococcus pneumoniae SP9-BS68
Source: Abasy Atlas

Targets (6):
- CGSSp9BS68_08147, cell wall surface anchor family protein
- CGSSp9BS68_08162, transcriptional regulator, putative
- CGSSp9BS68_08137, sortase, putative
- CGSSp9BS68_08152, cell wall surface anchor family protein
- CGSSp9BS68_08132, sortase, putative
- CGSSp9BS68_08157, cell wall surface anchor family protein
